lipid X (Vibrio cholerae serogroup O1 El Tor) (cpd46825) in ModelSEED biochemistry

formula C32H60NO12P, charge -2, mass 681.799; SMILES CCCCCCCCCCC[C@@H](O)CC(=O)N[C@H]1[C@@H](OP(=O)([O-])[O-])O[C@H](CO)[C@@H](O)[C@@H]1OC(=O)C[C@H](O)CCCCCCCCC; InChIKey QKKOEANRQFANJL-QVIWIENPSA-L

MetaCyc CPD-25702

Formed in:
- H2O + UDP-2-N-[(3R)-3-hydroxytetradecanoyl]-3-O-[(3R)-3-hydroxydodecanoyl]-alpha-D-glucosamine => 2 H+ + UMP + lipid X (Vibrio cholerae serogroup O1 El Tor) (rxn58442)
Consumed in:
- UDP-2-N-[(3R)-3-hydroxytetradecanoyl]-3-O-[(3R)-3-hydroxydodecanoyl]-alpha-D-glucosamine + lipid X (Vibrio cholerae serogroup O1 El Tor) <=> UDP + H+ + lipid A disaccharide (Vibrio cholerae serogroup O1 El Tor) (rxn60628)